1H-(1,2,4)oxadiazolo(4,3-a)quinoxalin-1-one
Rattus norvegicus, Comparative Toxicogenomics Database, MeSH C095284

1H-(1,2,4)oxadiazolo(4,3-a)quinoxalin-1-one results in increased degradation of protein:
- Gucy1a1, Gucy1b1 (PMID 19466990)

1H-(1,2,4)oxadiazolo(4,3-a)quinoxalin-1-one results in decreased expression of mRNA:
- Adnp (PMID 18375135)

1H-(1,2,4)oxadiazolo(4,3-a)quinoxalin-1-one results in decreased expression of protein:
- Adnp (PMID 18375135)

Interactions in context:
- 1H-(1,2,4)oxadiazolo(4,3-a)quinoxalin-1-one inhibits the reaction [Nitroprusside results in decreased expression of ENPP1 protein] (PMID 21414308)
- 1H-(1,2,4)oxadiazolo(4,3-a)quinoxalin-1-one inhibits the reaction [Carbon Monoxide results in increased expression of GABPA protein] (PMID 17179207)
- 1H-(1,2,4)oxadiazolo(4,3-a)quinoxalin-1-one inhibits the reaction [manganese chloride results in increased secretion of GNRH1 protein] (PMID 17110411)
- 1H-(1,2,4)oxadiazolo(4,3-a)quinoxalin-1-one inhibits the reaction [Resveratrol results in increased activity of GSK3B protein] (PMID 19135050)
- 1H-(1,2,4)oxadiazolo(4,3-a)quinoxalin-1-one inhibits the reaction [3-(2-(2,2-dimethylpropylsulfanyl)pyridin-3-yl)-N-(3-hydroxycyclohexyl)acrylamide results in increased activity of [GUCY1A1 protein binds to GUCY1B1 protein]] (PMID 17050951)
- 1H-(1,2,4)oxadiazolo(4,3-a)quinoxalin-1-one inhibits the reaction [3-(2-(4-chlorophenylsulfanyl)phenyl)-N-(4-dimethylaminobutyl)acrylamide results in increased activity of [GUCY1A1 protein binds to GUCY1B1 protein]] (PMID 12495780)
- 1H-(1,2,4)oxadiazolo(4,3-a)quinoxalin-1-one inhibits the reaction [Nitroprusside results in increased activity of [GUCY1A1 protein binds to GUCY1B1 protein]] (PMID 12495780)
- 1H-(1,2,4)oxadiazolo(4,3-a)quinoxalin-1-one promotes the reaction [5-chloro-2-(5-chlorothiophene-2-sulfonylamino)-N-(4-(morpholine-4-sulfonyl)phenyl)benzamide results in increased activity of [GUCY1A1 protein binds to GUCY1B1 protein]] (PMID 19466990)
- 1H-(1,2,4)oxadiazolo(4,3-a)quinoxalin-1-one promotes the reaction [BAY 58-2667 results in increased activity of [GUCY1A1 protein binds to GUCY1B1 protein]] (PMID 19466990)
- BAY 58-2667 inhibits the reaction [1H-(1,2,4)oxadiazolo(4,3-a)quinoxalin-1-one results in increased degradation of GUCY1A1 protein] (PMID 19466990)
- 1H-(1,2,4)oxadiazolo(4,3-a)quinoxalin-1-one inhibits the reaction [Carbon Monoxide results in increased expression of NRF1 protein] (PMID 17179207)
- 1H-(1,2,4)oxadiazolo(4,3-a)quinoxalin-1-one inhibits the reaction [Carbon Monoxide results in increased expression of PPARGC1A protein] (PMID 17179207)
- 1H-(1,2,4)oxadiazolo(4,3-a)quinoxalin-1-one inhibits the reaction [Mevinphos results in increased expression of PRKG1 protein] (PMID 15617736)
- 1H-(1,2,4)oxadiazolo(4,3-a)quinoxalin-1-one inhibits the reaction [[2,2'-(hydroxynitrosohydrazono)bis-ethanamine results in increased abundance of Nitric Oxide] which results in increased expression of and results in increased activity of SOD2 protein] (PMID 14996425)
- 1H-(1,2,4)oxadiazolo(4,3-a)quinoxalin-1-one inhibits the reaction [[2,2'-(hydroxynitrosohydrazono)bis-ethanamine results in increased abundance of Nitric Oxide] which results in increased expression of SOD2 mRNA] (PMID 14996425)
- 1H-(1,2,4)oxadiazolo(4,3-a)quinoxalin-1-one inhibits the reaction [Carbon Monoxide results in increased expression of TFAM protein] (PMID 17179207)

Effects on cell and tissue processes:
- 1H-(1,2,4)oxadiazolo(4,3-a)quinoxalin-1-one inhibits the reaction [[FK 409 results in increased abundance of Nitric Oxide] which results in increased apoptotic process], in Aorta, Endothelial Cells, Cells, Cultured (PMID 9888876)
- 1H-(1,2,4)oxadiazolo(4,3-a)quinoxalin-1-one results in increased apoptotic process, in Motor Neurons, Cells, Cultured (PMID 9570801)
- 8-((4-chlorophenyl)thio)cyclic-3',5'-GMP inhibits the reaction [1H-(1,2,4)oxadiazolo(4,3-a)quinoxalin-1-one results in increased apoptotic process], in Motor Neurons, Cells, Cultured (PMID 9570801)
- 8-bromocyclic GMP inhibits the reaction [1H-(1,2,4)oxadiazolo(4,3-a)quinoxalin-1-one results in increased apoptotic process], in Motor Neurons, Cells, Cultured (PMID 9570801)
- 1H-(1,2,4)oxadiazolo(4,3-a)quinoxalin-1-one affects cGMP metabolic process, in Embryo, Mammalian, Muscle, Smooth, Vascular, Cell Line (PMID 16962941)
- [1H-(1,2,4)oxadiazolo(4,3-a)quinoxalin-1-one affects cGMP metabolic process] which results in decreased abundance of Cyclic GMP, in Embryo, Mammalian, Muscle, Smooth, Vascular, Cell Line (PMID 16962941)
- 1H-(1,2,4)oxadiazolo(4,3-a)quinoxalin-1-one affects the reaction [[Raloxifene Hydrochloride affects cGMP metabolic process] which affects the abundance of Cyclic GMP], in Aorta (PMID 28138957)
- 1H-(1,2,4)oxadiazolo(4,3-a)quinoxalin-1-one inhibits the reaction [Peroxynitrous Acid affects cGMP metabolic process], in Embryo, Mammalian, Aorta, Thoracic, Muscle, Smooth, Vascular, Cell Line (PMID 18055527)
- 1H-(1,2,4)oxadiazolo(4,3-a)quinoxalin-1-one inhibits the reaction [[Peroxynitrous Acid affects cGMP metabolic process] which results in increased abundance of Cyclic GMP], in Embryo, Mammalian, Aorta, Thoracic, Muscle, Smooth, Vascular, Cell Line (PMID 18055527)
- 1H-(1,2,4)oxadiazolo(4,3-a)quinoxalin-1-one inhibits the reaction [S-Nitroso-N-Acetylpenicillamine affects cGMP metabolic process], in Embryo, Mammalian, Muscle, Smooth, Vascular, Cell Line (PMID 16962941)
- 1H-(1,2,4)oxadiazolo(4,3-a)quinoxalin-1-one inhibits the reaction [[S-Nitroso-N-Acetylpenicillamine affects cGMP metabolic process] which results in increased abundance of Cyclic GMP], in Embryo, Mammalian, Muscle, Smooth, Vascular, Cell Line (PMID 16962941)
- 1H-(1,2,4)oxadiazolo(4,3-a)quinoxalin-1-one inhibits the reaction [[Nitroprusside results in increased abundance of Nitric Oxide] which results in increased chemical synaptic transmission], in Superior Cervical Ganglion (PMID 8894173)
- 1H-(1,2,4)oxadiazolo(4,3-a)quinoxalin-1-one inhibits the reaction [[S-Nitrosoglutathione results in increased abundance of Nitric Oxide] which results in increased chemical synaptic transmission], in Superior Cervical Ganglion (PMID 8894173)
- 1H-(1,2,4)oxadiazolo(4,3-a)quinoxalin-1-one results in increased heme oxidation, in CHO Cells (PMID 19466990)
- 1H-(1,2,4)oxadiazolo(4,3-a)quinoxalin-1-one inhibits the reaction [S-Nitroso-N-Acetylpenicillamine results in decreased monoatomic ion transport], in Urinary Bladder, Neurons, Afferent, Cells, Cultured (PMID 11431511)
- [1H-(1,2,4)oxadiazolo(4,3-a)quinoxalin-1-one co-treated with Raloxifene Hydrochloride] inhibits the reaction [15-Hydroxy-11 alpha,9 alpha-(epoxymethano)prosta-5,13-dienoic Acid results in increased muscle contraction], in Aorta (PMID 28138957)
- 1H-(1,2,4)oxadiazolo(4,3-a)quinoxalin-1-one inhibits the reaction [Nitroprusside inhibits the reaction [15-Hydroxy-11 alpha,9 alpha-(epoxymethano)prosta-5,13-dienoic Acid results in increased muscle contraction]], in Aorta (PMID 28138957)
- 1H-(1,2,4)oxadiazolo(4,3-a)quinoxalin-1-one inhibits the reaction [Raloxifene Hydrochloride inhibits the reaction [15-Hydroxy-11 alpha,9 alpha-(epoxymethano)prosta-5,13-dienoic Acid results in increased muscle contraction]], in Aorta (PMID 28138957)
- 1H-(1,2,4)oxadiazolo(4,3-a)quinoxalin-1-one inhibits the reaction [Hemin inhibits the reaction [[Nicotine co-treated with Estradiol] promotes the reaction [Phenylephrine results in increased negative regulation of heart rate involved in baroreceptor response to increased systemic arterial blood pressure]]], in Cardiovascular System (PMID 26597895)
- 1H-(1,2,4)oxadiazolo(4,3-a)quinoxalin-1-one inhibits the reaction [Mevinphos affects nervous system process involved in regulation of systemic arterial blood pressure], in Cardiovascular System (PMID 15617736)
- 1H-(1,2,4)oxadiazolo(4,3-a)quinoxalin-1-one inhibits the reaction [nuciferine inhibits the reaction [Phenylephrine results in increased positive regulation of smooth muscle contraction]], in Mesenteric Arteries, Muscle, Smooth, Vascular (PMID 25409881)
- 1H-(1,2,4)oxadiazolo(4,3-a)quinoxalin-1-one inhibits the reaction [Carbon Monoxide inhibits the reaction [Phenylephrine affects positive regulation of vasoconstriction]], in Aorta, Thoracic (PMID 9756530)
- [Charybdotoxin co-treated with 1H-(1,2,4)oxadiazolo(4,3-a)quinoxalin-1-one] inhibits the reaction [Nitric Oxide inhibits the reaction [Phenylephrine results in increased regulation of membrane potential]], in Mesenteric Arteries, Muscle, Smooth, Vascular (PMID 11429390)
- 1H-(1,2,4)oxadiazolo(4,3-a)quinoxalin-1-one inhibits the reaction [Crotalid Venoms affects regulation of muscle contraction], in Heart Atria (PMID 33238178)
- 1H-(1,2,4)oxadiazolo(4,3-a)quinoxalin-1-one inhibits the reaction [[Cadmium Chloride results in increased abundance of Cadmium] which results in decreased smooth muscle contraction], in Myometrium (PMID 27164925)
- 1H-(1,2,4)oxadiazolo(4,3-a)quinoxalin-1-one inhibits the reaction [(3R)-((2,3-dihydro-5-methyl-3-((4-morpholinyl)methyl)pyrrolo-(1,2,3-de)-1,4-benzoxazin-6-yl)(1-naphthalenyl))methanone analog inhibits the reaction [Norepinephrine results in increased vasoconstriction]], in Retina, Capillaries (PMID 29059679)
- 1H-(1,2,4)oxadiazolo(4,3-a)quinoxalin-1-one inhibits the reaction [N-arachidonylglycine inhibits the reaction [Phenylephrine results in increased vasoconstriction]], in Mesenteric Arteries (PMID 27890711)
- 1H-(1,2,4)oxadiazolo(4,3-a)quinoxalin-1-one inhibits the reaction [naringenin inhibits the reaction [Phenylephrine results in increased vasoconstriction]], in Aorta (PMID 34411564)
- 1H-(1,2,4)oxadiazolo(4,3-a)quinoxalin-1-one inhibits the reaction [Nitric Oxide inhibits the reaction [Phenylephrine results in increased vasoconstriction]], in Mesenteric Arteries (PMID 11429390)
- [[4-Aminopyridine co-treated with 1H-(1,2,4)oxadiazolo(4,3-a)quinoxalin-1-one] co-treated with iberiotoxin] inhibits the reaction [linsidomine inhibits the reaction [Phenylephrine results in increased vasoconstriction]], in Mesenteric Arteries (PMID 11429390)
- [4-Aminopyridine co-treated with 1H-(1,2,4)oxadiazolo(4,3-a)quinoxalin-1-one] inhibits the reaction [linsidomine inhibits the reaction [Phenylephrine results in increased vasoconstriction]], in Mesenteric Arteries (PMID 11429390)
- [Charybdotoxin co-treated with 1H-(1,2,4)oxadiazolo(4,3-a)quinoxalin-1-one] inhibits the reaction [linsidomine inhibits the reaction [Phenylephrine results in increased vasoconstriction]], in Mesenteric Arteries (PMID 11429390)
- [Charybdotoxin co-treated with 1H-(1,2,4)oxadiazolo(4,3-a)quinoxalin-1-one] inhibits the reaction [Nitric Oxide inhibits the reaction [Phenylephrine results in increased vasoconstriction]], in Mesenteric Arteries (PMID 11429390)
- 1H-(1,2,4)oxadiazolo(4,3-a)quinoxalin-1-one inhibits the reaction [Glutathione Disulfide results in increased vasodilation], in Heart (PMID 9321811)
